Olfactory receptors-F7
Signalling relations curated in SPIKE. Organism: Homo sapiens.
Mass Import

- Family with members: OR7D2, OR7G2, OR7E24, OR7C1, OR7C2, OR7A5, OR7A17, OR7G3, OR7G1, OR7A10, OR7D4